Ortholog: nucleoporin NUP1
KEGG ortholog K18721
Symbol: NUP1

[Pathways]
* Nucleocytoplasmic transport (map03013)

[Functional classification]
* KEGG Orthology (KO) > Brite Hierarchies > Protein families: genetic information processing > Messenger RNA biogenesis
* Messenger RNA biogenesis > Eukaryotic type > mRNA surveillance and transport factors > Transport factors > Nuclear pore complex

[Genes in model organisms]
* Saccharomyces cerevisiae (budding yeast): NUP1

[Cross-references]
* COG: COG5651
* GO: 0005487 0017056
* TC: 1.I.1.1

[References]
* Denning D et al. The nucleoporin Nup60p functions as a Gsp1p-GTP-sensitive tether for Nup2p at the nuclear pore complex. J Cell Biol 154:937-50 (2001) PMID:11535617
